A drug

Properties:
  Formula: C15H14N2O6S2. 2Na
  Exact mass: 428.0089
  Mol weight: 428.40

Efficacy:
  Antibacterial, Cell wall biosynthesis inhibitor

Targets:
  penicillin binding protein

Pathways of the targets:
  Peptidoglycan biosynthesis (ko00550)

Interactions:
  Drug interaction

Class:
  Antibacterial
  DG01710  beta-Lactam antibiotic
  DG01713  Penicillin skeleton group
  DG01480  Penicillin
  DG01780  Extended spectrum penicillin

This drug is Ticarcillin disodium (USP).
KEGG drug D02241
Also called: Ticarcillin sodium (JAN); Ticar (TN)

Classification:
  Anatomical Therapeutic Chemical (ATC) classification > J ANTIINFECTIVES FOR SYSTEMIC USE > J01 ANTIBACTERIALS FOR SYSTEMIC USE > J01C BETA-LACTAM ANTIBACTERIALS, PENICILLINS > J01CA Penicillins with extended spectrum > J01CA13 Ticarcillin
  Drug groups > Antibacterial > DG01710  beta-Lactam antibiotic > DG01713  Penicillin skeleton group > DG01480  Penicillin > DG00527  Ticarcillin
  Drug groups > Antibacterial > DG01780  Extended spectrum penicillin > DG00527  Ticarcillin
  Antimicrobials > Antibacterials > Cell wall biosynthesis inhibitor, beta-lactam > Extended spectrum penicillin

Comment:
  Same as: C14021
  ATC code: J01CA13
  Chemical structure group: DG00527

Cross-references:
  CAS: 4697-14-7
  PubChem: 7849300
  LigandBox: D02241
